A compound

Properties
- Formula: C15H12O5
- Exact mass: 272.0685
- Mol weight: 272.25

Reactions
- Liquiritigenin + NADPH + H+ + Oxygen <=> this compound + NADP+ + H2O (R07711, EC 1.14.13.-)
- this compound + Oxygen + [Reduced NADPH---hemoprotein reductase] <=> 2,6,7,4'-Tetrahydroxyisoflavanone + H2O + [Oxidized NADPH---hemoprotein reductase] (R07715, EC 1.14.14.87)

Pathways
- Isoflavonoid biosynthesis (map00943)
- Biosynthesis of secondary metabolites (map01110)

Classification
- Lipids > PK  Polyketides > PK12 Flavonoids > PK1214 Flavanones

Name of this compound: 6,7,4'-Trihydroxyflavanone
KEGG compound C16232

Cross-references
- PubChem: 47205540
- NIKKAJI: J2.799.166A
